Organism: Homo sapiens
Source: TRRUST v2
Content: regulatory links found by sentence-based text mining and checked by hand

Activated targets (15):
- ABCB1 (ATP binding cassette subfamily B member 1): PMID 18540626
- BCL2 (BCL2 apoptosis regulator): PMID 16085054
- BCL2L1 (BCL2 like 1): PMID 16085054
- CORO1C (coronin 1C): PMID 21072196
- CYP3A4 (cytochrome P450 family 3 subfamily A member 4): PMID 12601364, 15269186, 18540626, 19232333, 21342487, 11991950, 12606758, 15100175, 15650019, 16608838, 18096673, 20171174 and 3 more
- FGF19 (fibroblast growth factor 19): PMID 17696253
- FOSL1 (FOS like 1, AP-1 transcription factor subunit): PMID 21072196
- IL10 (interleukin 10): PMID 22285937
- KLF6 (KLF transcription factor 6): PMID 21072196
- PTAFR (platelet activating factor receptor): PMID 19703903
- RAB3A (RAB3A, member RAS oncogene family): PMID 21072196
- THBS1 (thrombospondin 1): PMID 21072196
- THRSP (thyroid hormone responsive): PMID 19437491
- TNFRSF12A (TNF receptor superfamily member 12A): PMID 21072196
- UGT1A1 (UDP glucuronosyltransferase family 1 member A1): PMID 18172616

Repressed targets (5):
- NOD2 (nucleotide binding oligomerization domain containing 2): PMID 14688115
- RELA (RELA proto-oncogene, NF-kB subunit): PMID 22248096
- NFKB1 (nuclear factor kappa B subunit 1): PMID 22248096
- NOD1 (nucleotide binding oligomerization domain containing 1): PMID 14688115
- CCL2 (C-C motif chemokine ligand 2): PMID 22248096

Targets, direction not stated (6):
- CYP2C9 (cytochrome P450 family 2 subfamily C member 9): PMID 16749864, 18096673, 21292004
- CYP2C8 (cytochrome P450 family 2 subfamily C member 8): PMID 18096673
- CYP4F12 (cytochrome P450 family 4 subfamily F member 12): PMID 19129222
- CYP2B6 (cytochrome P450 family 2 subfamily B member 6): PMID 18096673, 19928584
- HP (haptoglobin): PMID 19723538
- RXRA (retinoid X receptor alpha): PMID 21295138

Transcription factor: NR1I2 (nuclear receptor subfamily 1 group I member 2)
